chiglitazar
Rattus norvegicus, Comparative Toxicogenomics Database, MeSH C515629

Chiglitazar results in increased expression of mRNA:
- Acox1, Cpt1a, Cyp4a1, Ehhadh, Ppara (PMID 16751799)

Interactions in context:
- chiglitazar binds to and results in increased activity of PPARA protein (PMID 16751799)
- chiglitazar binds to and results in increased activity of PPARG protein (PMID 16751799)

Effects on cell and tissue processes:
- [chiglitazar results in decreased gluconeogenesis] which affects the abundance of Blood Glucose, in Plasma (PMID 16751799)
- [chiglitazar affects regulation of glycogen catabolic process] which affects the abundance of Glycogen, in Liver (PMID 16751799)
- [chiglitazar affects regulation of lipid metabolic process] which affects the abundance of Cholesterol, in Plasma (PMID 16751799)
- [chiglitazar affects regulation of lipid metabolic process] which affects the abundance of Cholesterol, LDL, in Plasma (PMID 16751799)
- [chiglitazar affects regulation of lipid metabolic process] which affects the abundance of Fatty Acids, Nonesterified, in Plasma (PMID 16751799)
- [chiglitazar affects regulation of lipid metabolic process] which affects the abundance of Triglycerides, in Plasma (PMID 16751799)
- [chiglitazar affects regulation of lipid metabolic process] which results in decreased abundance of Cholesterol, in Liver (PMID 16751799)
- [chiglitazar affects regulation of lipid metabolic process] which results in decreased abundance of Fatty Acids, Nonesterified, in Muscles (PMID 16751799)
- [chiglitazar affects regulation of lipid metabolic process] which results in decreased abundance of Triglycerides, in Liver (PMID 16751799)
